Organism: Homo sapiens

Steps:

Reaction 1: Variant SLC6A14 cotransports SLC6A14 ligands, Cl-, 2Na+ from extracellular region to cytosol
SLC6A14, associated with the plasma membrane, mediates the uptake of multiple basic and nonpolar amino acids as well as beta-alanine. Uptake of one amino acid molecule is accompanied by uptake of two sodium ions and a chloride ion. As assessed by Northern blotting, SLC6A14 is expressed at high levels in lung but only at low levels, if at all, in intestine or kidney. Variations in SLC6A14 may be associated with obesity (BMIQ11; MIM:300306) in some populations. SLC6A14 is an interesting candidate for obesity because it may potentially regulate tryptophan availability for serotonin synthesis and thus could affect appetite control. Variations that may contribute to BM1Q11 are SNPs 22510 C-G and 20649 C-T (Suviolahti et al. 2003, Durand et al. 2004).
Inputs: 2 Na+ + SLC6A14 ligands + Cl-
Takes place in: extracellular region
Enzyme or catalyst: SLC6A14 variants [plasma membrane], amino acid transmembrane transporter activity
Where:
  SLC6A14 ligands = any of L-Ala, L-Arg, L-His, L-Ile, L-Leu, L-Lys, L-methionine, L-Val, Cys, L-Ser, b-Ala, Gly, L-Trp
  L-Ala = L-alanine zwitterion
  L-Arg = L-argininium(1+)
  L-His = L-histidine zwitterion
  L-Ile = L-isoleucine zwitterion
  L-Leu = L-leucine zwitterion
  L-Lys = L-lysinium(1+)
  L-methionine = L-methionine zwitterion
  L-Val = L-valine zwitterion
  Cys = L-cysteine zwitterion
  L-Ser = L-serine zwitterion
  b-Ala = beta-alanine zwitterion
  Gly = glycine zwitterion
  L-Trp = L-tryptophan zwitterion
  SLC6A14 variants = any of SLC6A14 20649C-T, SLC6A14 22510C-G
  SLC6A14 20649C-T: with Replacement of residues 20649 to 20469 by T
  SLC6A14 22510C-G: with Replacement of residues 22510 to 22510 by G
PMID: 14660752, 15331564

Participating genes (1): SLC6A14

These steps make up the pathway: Variant SLC6A14 may confer susceptibility towards obesity
Reactome R-HSA-5619094

Parent pathway: SLC transporter disorders

SLC6A14 mediates the uptake of multiple basic and nonpolar amino acids as well as beta-alanine across the plasma membrane. Uptake of one amino acid molecule is accompanied by uptake of two sodium ions and a chloride ion (Broer & Gether 2012, Schweikhard & Ziegler 2012). As assessed by Northern blotting, SLC6A14 is expressed at high levels in lung but only at low levels, if at all, in intestine or kidney. Variations in SLC6A14 may be associated with obesity (BMIQ11; MIM:300306) in some populations. SLC6A14 is an interesting candidate for obesity because it may potentially regulate tryptophan availability for serotonin synthesis and thus could affect appetite control (Suviolahti et al. 2003, Durand et al. 2004).
PMID: 14660752, 22519513, 23177982, 15331564